Pathway figure: Biochemical basis for the formation of organ-specific volatile blends in mint
Paper: Biochemical basis for the formation of organ-specific volatile blends in mint. B. Markus Lange, et al. Front Plant Sci. 2023;14:1125065. PMC10140540, F1

Caption: Overview of the mint monoterpene biosynthetic pathway. The circled letter P denotes a phosphate moiety. Reactions catalyzed by MTSs are numbered: 1, (–)-limonene synthase; 2, (–)-β-pinene synthase; 3, (–)-α-terpineol synthase; 4, 1,8-cineole synthase; 5, γ-terpinene synthase; and 6, (–)-bornyl diphosphate synthase.
